Regulog: RbsR - Burkholderia
Species: Burkholderia
Database: RegPrecise 3
Biological process: Ribose utilization
Effector: Ribose
Regulator family: LacI
Regulator type: Transcription factor
Regulation mode: repressor
Genomes: Burkholderia xenovorans LB400 (4 genes); Burkholderia vietnamiensis G4 (5 genes); Burkholderia pseudomallei K96243 (5 genes); Burkholderia cepacia AMMD (5 genes); Burkholderia phymatum STM815 (5 genes); Burkholderia sp. 383 (5 genes); Burkholderia glumae BGR1 (5 genes)
Most common sites: CCTCGCAAACGTTTGCGCGC, TAGCGCAAACGTTTGCTTGC, CTGCGCAAACGTTTGCTCGT, GGGCGCAAACGTTTGCTCGC, GCTCGCAAACGTTTGCGCAC, TGGCGCAAACGTTTGCTCAC

Regulated gene orthologs, most conserved first:
- rbsB (Ribose ABC transport system, periplasmic ribose-binding protein RbsB (TC 3.A.1.2.1)): 7 of 7 genomes (Bxe_A1997, Bcep1808_1558, BPSL1834, Bamb_1503, Bphy_1237, Bcep18194_A4745, bglu_1g18680)
- rbsA (Ribose ABC transport system, ATP-binding protein RbsA (TC 3.A.1.2.1)): 7 of 7 genomes (Bxe_A1998, Bcep1808_1559, BPSL1833, Bamb_1504, Bphy_1236, Bcep18194_A4746, bglu_1g18670)
- rbsC (Ribose ABC transport system, permease protein RbsC (TC 3.A.1.2.1)): 7 of 7 genomes (Bxe_A1999, Bcep1808_1560, BPSL1832, Bamb_1505, Bphy_1235, Bcep18194_A4747, bglu_1g18660)
- rbsR (Transcriptional repressor of ribose utilization, LacI family): 7 of 7 genomes (Bxe_A2000, Bcep1808_1561, BPSL1831, Bamb_1506, Bphy_1234, Bcep18194_A4748, bglu_1g18650)
- rbsK (Ribokinase (EC 2.7.1.15)): 6 of 7 genomes (Bcep1808_1562, BPSL1830, Bamb_1507, Bphy_1233, Bcep18194_A4749, bglu_1g18640)
